NEO1: pathway-derived functional interactions
Reactome functional interaction network. Organism: Homo sapiens.

- NEO1 is functionally linked, without direction, to [same complex, shared input] BOC, CDON, HJV, MYO10, NTN1, RGMA, RGMB.
- NEO1 is functionally linked, without direction, to [same complex] NTN3.